4-nitrophenethyl bromide
Rattus, Comparative Toxicogenomics Database, MeSH C110057

Interactions in context:
- GSTT1 protein affects the metabolism of 4-nitrophenethyl bromide (PMID 1848757)
